Category: Multi-pass membrane protein;Nucleoplasmic side
Organism: Homo sapiens
Source: UniProt location, features

Members (2):
NEMP1, NEMP2